Candidate Homo sapiens genes, from OCR of the figure and alias matching: FAS, TNF, TRADD, FADD, BAX, BID, XIAP

Caption: The receptor-mediated (extrinsic) pathway of apoptosis is initiated when ligands of TNF-α family such as FAS and TNF-α bind their plasma membrane-bound death receptors, this binding leads to activation of caspase-8 via TNFR-associated death domain (TRADD) and FAS-associated death domain (FADD) proteins. TRADD is required for induction of apoptosis in response to TNF-α a binding to TNFR. TRADD and FADD activate effector caspases (caspase-3, 6 and 7) causing apoptosis. Moreover, caspase-8 generates the active truncated form of BID (tBID) that inhibits pro-survival BCL-2-like proteins (BCL-2) and engages in the mitochondrial pathway. However, this engagement is only apparent in certain cells such as liver cells (type 2 cells), while it is absent in type 1 cells, such as thymocytes. Several stimuli such as DNA damaging agents, oncogenes, and ER stress stimulate the mitochondrial (intrinsic) pathway via activation of BH3-only family of proteins that inhibit pro-survival BCL-2 like proteins. Such inhibition leads to activation of pro-apoptotic BAX and BAK and subsequent disruption of the mitochondrial membrane and the release of cytochrome c and SMAC (second mitochondria-derived activator of caspases). Cytochrome c activates caspase-9 via APAF1 (apoptotic protease-activating factor 1) that activates effector caspases, whereas SMAC blocks the caspase inhibitor protein XIAP (X-linked inhibitor of apoptosis protein).
Paper: Sphingolipids in Mitochondria. María José Hernández-Corbacho, et al. Biochim Biophys Acta. ;1862(1):56-68. PMC5125891, F3
Pathway figure: Sphingolipids in Mitochondria
